# PKD1-PKD2 Polycystin complex
Organism: Homo sapiens
Complex Portal accession: CPX-4001
Also called: PKD1/2 complex; Polycystin-1/Polycystin-2 complex
Assembly: Heterotetramer

Appears to form a calcium-permeable ion channel in the primary cilia with a role in fluid-flow mechano-sensation in the renal epithelium. May act as a regulator of cilium length. Recent results suggest that PKD2 may function independently as a monovalent cation-selective channel and that PDK1 serves as the receptor to sense chemical and mechanical force stimuli.

Properties: PKD1 exhibits a typical voltage-gated ion channel fold that interacts with PKD2 to form a domain-swapped, non-canonical transient receptor potential (TRP) channel. The transmembrane region of the complex is comprised of 29 transmembrane helices. In the closed conformation, three cavity-facing positively charged basic residues protrude into the putative ion-conducting path preventing conductivity.

Gene Ontology: membrane (GO:0016020); voltage-gated calcium channel activity (GO:0005245); JAK-STAT cascade (GO:0007259); polycystin complex (GO:0002133); Wnt signaling pathway (GO:0016055); calcium ion transport (GO:0006816); cilium (GO:0005929)

Components:
- PKD1 (Polycystin-1, UniProt P98161), 1 copy
- PKD2 (Polycystin-2, UniProt Q13563), 3 copies

Disease: ADPKD (Autosomal-dominant polycystic kidney disease) [EFO:1001496]: a potentially lethal human monogenic diseases with an incidence of 1:400 to 1:1000. It manifests in renal disease and in some cases, abnormalities in the liver, brain, pancreas or arterial blood vessels. The hallmarks of the disease are bilateral, fluid-filled, enlarged renal cysts, which increase in number with age. Mutations in genes, PKD1 and PKD2, are responsible for about 85% and 10% of all cases of autosomal dominant polycystic kidney disease.
PDB structures: 6a70
Evidence: physical interaction evidence used in manual assertion (ECO:0000353); intact:EBI-7814736
References: PMID 30093605